Ccne1 (cyclin E1)
Mus musculus, PhosphoSitePlus regulatory sites

Protein type: Activator; Cell cycle regulation; Nuclear receptor co-regulator
UniProt: Q61457

Modified sites with a known effect (2):
- T74 phosphorylation: DPCSFIPtPNKEEDN | function: protein degradation; ubiquitination; methylation; activity, inhibited; phosphorylation | process: cell cycle regulation; cell differentiation, altered; cell differentiation, induced; apoptosis, inhibited; DNA repair, altered; transcription, altered; cell growth, altered | note: using knock-in mutations impaired Fbw7-mediated degradation; T74A/T393A mutation causes increased Cdk2 kinase activity and stability and regulation by Fbw7. ;  required for HSCs' multilineage reconstitution ability, and prevention of chromosome instability (CIN);  regulation of oxidative metabolism and ROS production during terminal maturation; Phosphorylation at T74 and T393 causes dephosphorylation of Rb and demethylation of H3K9 | PMID 18559482; 23873023; 24958101
- T393 phosphorylation: PPPSVVLtPPPSSKK | function: protein degradation; ubiquitination; methylation; enzymatic activity, inhibited; activity, inhibited; phosphorylation | process: cell cycle regulation; carcinogenesis, inhibited; transcription, altered; cell differentiation, altered; cell differentiation, induced; DNA repair, altered; apoptosis, inhibited; cell growth, altered | note: T74A/T393A mutation causes increased Cdk2 kinase activity and stability and regulation by Fbw7. ; using knock-in mutations impaired Fbw7-mediated degradation;  required for HSCs' multilineage reconstitution ability, and prevention of chromosome instability (CIN);  regulation of oxidative metabolism and ROS production during terminal maturation; Phosphorylation at T74 and T393 causes dephosphorylation of Rb and demethylation of H3K9; T393A affected cyclin E abundance and associated kinase activity.  In p53 -/- cells T393A mutation increased proliferation and accelerated tumorigenesis. In p21 null cells T393A mutant caused a defect in proliferation, caused genetic instability, was more abundant, and had higher kinase activity. | PMID 16023597; 18559482; 22405651; 23873023; 24958101
